Relations of Homo sapiens ZNF28 in Comparative Toxicogenomics Database, through Pathway Commons
Pathway Commons computed the links between genes from records about chemicals. Many just mean that two genes share a chemical or a treatment in the cited papers.

ZNF28 is affected by 4,4'-sulfonyldiphenol [PMID 31601247]; Arsenic Trioxide [PMID 15894607]; CGP 52608 [PMID 28238834]; N(alpha)-methyl-L-tryptophan [PMID 31054353]; all-trans-retinoic acid [PMID 15894607]; atrazine [PMID 22378314]; benzo[a]pyrene [PMID 27901495, 30157460]; doxorubicin [PMID 29803840]; ozone [PMID 35430440]; sulforaphane [PMID 31838189]; valproic acid [PMID 29154799].
ZNF28 is in a complex with RORA.